ajuba (ZFIN:ZDB-GENE-030131-9341)
GO-CAM causal activity model. Organism: Danio rerio.

Annotated activities:
- ajuba acts causally upstream of or within heart development [mutant phenotype: PMID 22771034]